Text mining of the figure suggests these Homo sapiens genes: CD40, EGFR, BCR, F3, PPARA, TRAF3, RHOH, KRAS, PTEN, ITGA7, PIK3R1, PI3, MED12, MTOR, NPM1, NUTM1, ELF4, IKBKB

Caption: Biological pathways associated with non-synonymously mutated genes in TCL1 mice. a Mutated genes are shown in red, TCL1 in blue, COSMIC-CGC genes in italic. b Table showing mutated genes from (a) affecting different biological pathways in primary and transplanted TCL1 mice. Boxes on the y-axis represent sequential transplantation. Mapping of mutated genes to biological pathways was performed using Ingenuity Pathway Analysis tool, IPA (QIAGEN)
Paper: Exome sequencing of the TCL1 mouse model for CLL reveals genetic heterogeneity and dynamics during disease development. Nadja Zaborsky, et al. Leukemia. 2019;33(4):957-968. PMC6477797, F6
Pathway figure: Biological pathways associated with non-synonymously mutated genes in TCL1 mice
